Delta-Notch signaling pathway
Pan troglodytes pathway, WikiPathways WP946
This pathway was inferred from Homo sapiens pathway WP61(r20805)] with a 81% conversion rate.
Classified as: Notch signaling pathway

There are 4 Notch receptors in humans (Notch 1-4) that bind to a family of 5 ligands (Jagged 1 and 2 and Delta-like 1-3). The Notch receptors are expressed on the cell surface as heterodimeric proteins and their ligands are also membrane-bound. Signaling through the Notch receptors is triggered by ligand-binding that induces cleavage of the extracellular domain by an ADAM family metalloprotease followed by a cleavage within the transmembrane domain by gamma secretase complex. The second cleavage leads to translocation of the cytosolic domain of Notch receptors into the nucleus. Notch proteins are important in lineage specification and stem cell maintenance. Aberrant Notch signaling has been linked to a number of malignancies including leukemias, lymphomas and carcinomas of the breast, skin, lung, cervix and kidneys.

Source: NetPath http://www.netpath.org/pathways?path_id=NetPath_3

NetPath 3; cellmap:3 - Delta-Notch Signaling Pathway.This cancer signaling pathway is available at Cancer Cell Map (http://cancer.cellmap.org) and NetPath (http://www.netpath.org) and is part of a collaborative project between the Computational Biology Center at Memorial Sloan-Kettering Cancer Center (http://cbio.mskcc.org), PandeyLab at Johns Hopkins University (http://pandeylab.igm.jhmi.edu) and Institute of Bioinformatics (http://www.ibioinformatics.org).  If you use this pathway, you must cite the Cancer Cell Map and NetPath websites until the pathway is published.

http://cancer.cellmap.org, http://www.netpath.org

Interactions:
- DLL1 -> DLL1 (dashed line)
- DLL1 -> NOTCH1
- NOTCH1 is linked to NOTCH3
- NOTCH1 -> MAML1
- NOTCH1 -> RBPJ
- NOTCH1 -> FBXW7
- NOTCH3 -> SNW1
- SNW1 -> NCOR2
- SNW1 -> NCOR1
- NCOR2 -> NCOR2 (dashed line)
- NCOR1 -> NCOR1 (dashed line)
- RBPJ -> FHL1
- FHL1 -> HIVEP3
- FHL1 -> RING1
- FBXW7 -> SKP1
- SKP1 -> HES1
- HES1 is linked to D
- HES1 is linked to HES1
- HES1 -> HES6
- HES1 -> HEY2
- NOTCH2 -> NOTCH2 (dashed line)
- NOTCH2 is linked to NOTCH2
- NOTCH4 -> NOTCH4 (dashed line)
- NOTCH3 -> NOTCH3 (dashed line)
- NOTCH1 -> NUMBL
- NOTCH1 -> ITCH
- NUMBL -> ITCH
- APP -> NUMBL
- APP -> NUMB
- NUMB -> ITCH
- CNTN1 is linked to ADAM17
- NOTCH1 -> NOTCH1 (dashed line)
- NOTCH1 is linked to ICD
- NOTCH1 -> DTX1
- ICD is linked to ICD
- DTX1 -> DTX1 (dashed line)
- DTX1 -> EP300
- EP300 is linked to CDK2
- CDK2 -> ASCL1
- CUL1 -> FBXW7
- SMAD1 -> EP300
- EP300 is linked to RBPJ
- EP300 -> NCOR2
- LEF1 is linked to DTX1
- LEF1 -> CDK2
- D -> JUN
- MAPK1 -> TCF3
- TCF3 -> SKP2
- MAPK3 -> TCF3
- HEY1 -> GATA1
- LOC738618 (CIRSR) is linked to LOC738618 (CIRSR)
- LOC738618 (CIRSR) -> LOC462950 (HDAC2)
- JAK2 -> STAT3
- NOV (CCN3) -> NOTCH1
- EGFR is linked to D
- MFNG -> NOTCH2
- MFNG is linked to LFNG
- GSK3B (GPR156) -> NOTCH2
- ICD is linked to NOTCH2
- SMAD4 -> SMAD3
- RELA -> RELA (dashed line)
- RELA -> NCOR2
- ICD is linked to NOTCH4
- ICD is linked to NOTCH1
- ICD is linked to NOTCH3
- HES5 -> JAK2
- TP53 -> HES1
- SIN3A -> HEY2
- Translocation -> Translocation (dashed line)

Also drawn, without a connecting line: APH1A; APH1B; PIK3R1; PIK3R2; NCSTN; SKP1; RBX1

Genes and proteins (85): NOTCH1, NOTCH2, NOTCH3, NOTCH4, DLL1, DLL4, JAG1, JAG2, PSEN1, PSEN2, APH1A, APH1B, PSENEN, NCSTN, ADAM10, ADAM17, GPR156, NUMB, ITCH, APP, NUMBL, PIK3R1, PIK3R2, AKT1, FURIN, CNTN1, CCN3, DTX1, ASCL1, EP300, TP53, LFNG, MFNG, POFUT1, SKP1, FBXW7, HEY1, MAML2, MAML3, MAML1, SNW1, NCOR2, NCOR1, LOC464259, CIRSR, SAP30, HDAC2, SIN3A, HES1, STAT3, JAK2, RELA, NFKBIA, HEY2, TLE1, SMAD3, SMAD4, YY1, CDK2, LEF1, MEF2C, CUL1, SKP2, RBX1, TCF3, MAPK3, MAPK1, WDR12, KAT2B, FHL1, RING1, HIVEP3, SPEN, SMAD1, HES6, GATA1, MAGEA1, CNTFR, CNTF, HES5, LCK, JUN, RBPJ, EGF, EGFR

Diagram labels: Accession Number: NetPath 3; cellmap:3; Receptor; Ligand; Molecule in the pathway; GO->PM; PM->CY; Proteins in a complex interaction; Gamma secretase complex; PM->NU; Enzyme complex; Molecular association; (Protein-protein interaction); Reactioin through unknown mechanisms/molecules; CY->NU; Autophosphorylation; NU->CY; Acetylation; Deacetylation; Glycosylation; Methylation; Demethylation; Palmitoylation; Phosphorylation; Dephosphorylation; Proteolytic Cleavage; Sumoylation; Desumoylation; ICD; Ubiquitination; Deubiquitination; Activation; Inhibition; Recruitment; Control; Cytoplasm; Extracellular; Endosome; Endoplasmic reticulum; Golgi apparatus; Mitochondrion; Nucleus; Plasma membrane; -- ICD; Intracellular Domain